Reaction: L-Ascorbate + H2O2 <-> 2 H2O + Dehydroascorbate (SABIO-RK)
Pathways: Ascorbate and aldarate metabolism; Glutathione metabolism; Metabolic pathways
KEGG Reaction: R00644
MetaNetX Reaction: MNXR141266

Euphorbia characias: peroxidase (EC 1.11.1.7), Q6PQF2. Source: Critical role of Ca2+ ions in the reaction mechanism of Euphorbia characias peroxidase (PMID 12873152).
  - H2O2 + L-Ascorbate => H2O + Dehydroascorbate
  - L-Ascorbate + H2O2 => H2O + Dehydroascorbate; inhibited by Ca2+
Pisum sativum: L-ascorbate peroxidase (EC 1.11.1.11), APX1 (P48534). Source: Autocatalytic formation of green heme: evidence for H2O2-dependent formation of a covalent methionine-heme linkage in ascorbate peroxidase (PMID 15584761).
  - L-Ascorbate + H2O2 => H2O + Dehydroascorbate
  - H2O2 + L-Ascorbate => Dehydroascorbate + H2O; rate law Michaelis-Menten; recombinant; pH 7, 25 °C; kcat 159 ± 5 s^-1, concentration(unknown compound) 2.5e-08 M, Km(L-Ascorbate) 0.000355 ± 3.1e-05 M